KIF23
Type: protein
Organism: Homo sapiens
Identifier: Q02241
Protein name: Kinesin-like protein KIF23

Curated causal relations that act on it:
1. PRC1 (Protein regulator of cytokinesis 1) up-regulates the activity of KIF23 by binding.
  Evidence (PMID 15297875; Homo sapiens): These data indicate that PRC1 binds to KIF4, MKLP1 and CENP-E during late mitosis; however, it apparently does not interact simultaneously with more than one of these motor proteins.
2. YAP/TAZ (protein family) increases the expression of KIF23 by transcriptional regulation (indirect).
  Evidence (PMID 30224758): By gene expression, exogenous YAP turns on its targets, but not in cells treated with JQ1 or depleted of BET-proteins (Fig. 3b and Supplementary Fig. 3e), indicating that BRD4 operates downstream of YAP/TAZ.
3. YAP1 (Transcriptional coactivator YAP1) increases the expression of KIF23 by transcriptional regulation (indirect).
  Evidence (PMID 30224758; MCF-10A cell): By gene expression, exogenous YAP turns on its targets, but not in cells treated with JQ1 or depleted of BET-proteins (Fig. 3b and Supplementary Fig. 3e), indicating that BRD4 operates downstream of YAP/TAZ.
4. AURKB (Aurora kinase B) down-regulates the quantity of KIF23 by phosphorylation.
  Evidence (PMID 25512391; Homo sapiens): Furthermore, reduced turnover of regulatory phosphorylation on another Aurora B substrate MKlp1 was observed, suggesting that PP2A-B56γ and -ε play a general role opposing Aurora B at the central spindle. In anaphase, the KIF4A-targeted pool of B56γ and -ε is ideally placed to counteract Aurora B phosphorylations on other central spindle proteins such as MKlp1.